Arachidonic acid (AA) release and action
Lipolysis meets inflammation: arachidonic acid mobilization from fat. Renate Schreiber, et al. J Lipid Res. 2014 Dec;55(12):2447-2449. PMC4242437, F1

Schematic model of arachidonic acid (AA) release and action. Membrane-bound phospholipids (PLs) are hydrolyzed by enzymes of the PLA2 superfamily releasing free AA for subsequent eicosanoid production, which then mediates the inflammation response. AA may also be generated by alternative pathways: phospholipase C (PLC) and diacylglycerol lipase (DAGL) generate 2-arachidonoyl-glycerol (2-AG), which is degraded by monoacylglycerol lipase (MGL) releasing AA. Alternatively, triacylglycerols (TGs) stored within cytosolic lipid droplets are hydrolyzed by adipose triglyceride lipase (ATGL) and release AA. Apparently, the pathway that is responsible for AA release along the PLC/DAGL/MGL route is most prominent in the brain and the liver, while the pathway along the ATGL route may predominate in TG-rich lipid droplet-containing inflammatory cells, such as mast cells.
